DTTP biosynthesis in Lacticaseibacillus paracasei (strain ATCC 334 / BCRC 17002 / CCUG 31169 / CIP 107868 / KCTC 3260 / NRRL B-441) (Lactobacillus paracasei)

Class: Pyrimidine metabolism

Member: Thymidylate synthase, gene thyA (LSEI_1387), UniProt Q039F7, EC 2.1.1.45
  dUMP + (6R)-5,10-methylene-5,6,7,8-tetrahydrofolate = 7,8-dihydrofolate + dTMP [RHEA:12104]
  Location: Cytoplasm
  Function: Catalyzes the reductive methylation of 2'-deoxyuridine-5'-monophosphate (dUMP) to 2'-deoxythymidine-5'-monophosphate (dTMP) while utilizing 5,10-methylenetetrahydrofolate (mTHF) as the methyl donor and reductant in the reaction, yielding dihydrofolate (DHF) as a by-product. This enzymatic reaction provides an intracellular de novo source of dTMP, an essential precursor for DNA biosynthesis.
  Evidence for the pathway: by sequence model
